Pathway figure: Proposed mechanism for the effect of FPS-ZM1 in COPD
Paper: Blockade of RAGE ameliorates elastase-induced emphysema development and progression via RAGE-DAMP signaling. Hanbyeol Lee, et al. FASEB J. 2017 May;31(5):2076-2089. PMC5388549, F9
Automatic matches of the figure's words to Homo sapiens gene names (unchecked): S100A6, HMGB1, COPD

Caption: Proposed mechanism for the effect of FPS-ZM1 in COPD. Exposure to CSE and release of elastase by injured cells during smoking increase ligands, such as S100 calgranulins and HMGB1. The ligands bind to and activate response by RAGE. The engagement of RAGE is linked to the DAMP signaling pathway, notably NF-κB and MAPKs, which overlap considerably with the Nrf2 signaling pathway for RAGE-mediated emphysematous response to stress stimuli in the lung (airspace enlargement, sustained inflammation, excessive ROS/RNS, immune cell infiltration, and epithelial cell death). When mice exposed to PPE or epithelial cells exposed to CSE are treated with FPS-ZM1, RAGE-mediated emphysema and DAMP signaling pathway recover. However, FPS-ZM1 treatment of Nrf2-deficient mice after elastase application fails to repair airspace enlargement, excessive ROS/RNS, and activation of DAMP signaling, including NF-κB and MAPK signaling; FPS-ZM1 reverses only the infiltration of inflammatory cells and cytokines. Eventually, boosted RAGE expression promotes COPD progression. In this respect, FPS-ZM1 may offer a potential therapeutic application to inhibit inflammation during the development of COPD, where this sustained inflammation is a big hurdle. Taken together, there is a need to verify the affirmative action of FPS-ZM1 against excessive infiltration of inflammatory cells and cytokines in COPD.
